Reaction: luteolin + H(+) + O2 + NADPH = NADP(+) + quercetin + H2O
Mass and charge balanced.

The same reaction in each source database:
- ModelSEED: NADPH + O2 + H+ + Luteolin = H2O + NADP + Quercetin

Names: flavonoid,NADPH:oxygen oxidoreductase (3'-hydroxylating); R06538
EC numbers: 1.14.13.21 (Transferred entry: 1.14.14.82)
Source identifiers: ModelSEED rxn04393
MetaNetX MNXR134669
